Reaction: (-)-R-Ibuprofenoyl-CoA <-> (+)-S-Ibuprofenoyl-CoA (SABIO-RK)
MetaNetX Reaction: MNXR130239
Rhea Reaction: 63177 63178 63179 63176

Rattus norvegicus: alpha-methylacyl-CoA racemase (EC 5.1.99.4), Amacr (P70473). Source: Molecular cloning and expression of a 2-arylpropionyl-coenzyme A epimerase: a key enzyme in the inversion metabolism of ibuprofen (PMID 9106621).
  - (-)-R-Ibuprofenoyl-CoA => (+)-S-Ibuprofenoyl-CoA; tissue liver; concentration((-)-R-Ibuprofenoyl-CoA) 0.00025 M, specific enz. activity 4.333e-08 mol s^-1 g^-1